Relations of Homo sapiens HSD17B3 in Comparative Toxicogenomics Database, through Pathway Commons
Pathway Commons computed the links between genes from records about chemicals. Many just mean that two genes share a chemical or a treatment in the cited papers.

HSD17B3 catalyses a step that follows the step catalysed by CYP17A1 [PMID 2197970, 7578007, 8075637, 8547185, 9536209, 10049998 and 13 more]; GSTA1 [PMID 17071532, 17158782, 23650189]; GSTA3 [PMID 17071532, 17158782, 18426392, 23650189]; HSD17B2 [PMID 16054388, 17071532, 17158782]; HSD3B1 [PMID 2197970, 2243100, 2770297, 8075637, 8547185, 9536209 and 4 more]; LHB [PMID 17071532, 17158782, 19439726, 22155568, 22872763, 23152920 and 1 more]; TNF [PMID 16030167, 17071532, 17158782].
HSD17B3 catalyses a step that precedes the step catalysed by AKR1D1 [PMID 17071532, 17158782, 25500266]; CGA [PMID 17071532, 17158782, 19228890, 19603415, 19883722, 19921479 and 4 more]; CGB3 [PMID 17071532, 17158782, 26049154, 26377646]; CGB5 [PMID 17071532, 17158782, 26049154, 26377646]; CGB8 [PMID 17071532, 17158782, 26049154, 26377646]; CYP19A1 [PMID 2171939, 2197970, 4370479, 8075637, 8076586, 8547185 and 8 more]; CYP1A1 [PMID 10975606, 17071532, 17158782]; CYP2B6 [PMID 12464242, 17071532, 17158782, 19833192]; CYP3A4 [PMID 2271712, 9047321, 11231118, 11377097, 12401345, 12433797 and 46 more]; CYP3A43 [PMID 12429500, 15548719, 15579107, 17071532, 17158782]; CYP3A5 [PMID 15383492, 15499178, 15845858, 15876487, 16012074, 17071532 and 5 more]; CYP3A7 [PMID 2722762, 12429500, 15579107, 15845858, 17071532, 17158782]; CYP46A1 [PMID 14640697, 17071532, 17158782]; DHRS11 [PMID 17071532, 17158782, 30926317]; FLG [PMID 17071532, 17158782, 30245359]; FSHB [PMID 15781295, 17071532, 17158782, 19587329]; HSD17B2 [PMID 16054388, 17071532, 17158782]; LHB [PMID 17071532, 17158782, 17579202, 19440488, 22247282, 24398026 and 4 more]; NR1I3 [PMID 17071532, 17158782, 32428594]; PRL [PMID 6643949, 17071532, 17158782]; UGT2B15 [PMID 7835232, 17071532, 17158782]; UGT2B17 [PMID 8798464, 17071532, 17158782].
HSD17B3 changes the state of AR [PMID 9705896, 12676605, 12970580, 14565775, 14628596, 15206167 and 14 more]; CXCL8 [PMID 17071532, 17158782, 27239218]; ESR1 [PMID 11944962, 12676605, 17071532, 17158782, 19913605, 29162470 and 1 more]; ESR2 [PMID 17071532, 17158782, 19913605, 31836225]; FSHB [PMID 15535423, 16318399, 17071532, 17158782]; HSD11B1 [PMID 17071532, 17158782, 25526675]; IGF1 [PMID 16368782, 17071532, 17158782]; IGFBP3 [PMID 16368782, 17071532, 17158782]; LHB [PMID 909588, 2685008, 15535423, 15572414, 16318399, 17071532 and 1 more]; NR3C2 [PMID 17071532, 17105867, 17158782]; PGR [PMID 17071532, 17158782, 25752796]; SHBG [PMID 17071532, 17158782, 25349334]; SLC39A9 [PMID 17071532, 17158782, 31152826]; TNF [PMID 17071532, 17158782, 27239218]; TRAF6 [PMID 17071532, 17158782, 29625166].
HSD17B3 controls consumption of androst-4-ene-3,17-dione [PMID 2197970, 8075637, 8547185, 9536209, 12429500, 17071532 and 2 more].
HSD17B3 controls production of testosterone [PMID 2197970, 8075637, 8547185, 9536209, 12429500, 17071532 and 2 more].
HSD17B3 has its expression controlled by TGFB1 [PMID 30165855].
HSD17B3 is affected by 1,1,1-trichloro-2,2-bis(4-hydroxyphenyl)ethane [PMID 20522127]; 17beta-estradiol [PMID 14699072, 30165855, 36931579]; 17beta-hydroxy-5alpha-androstan-3-one [PMID 29556062]; 8-Br-cAMP [PMID 22079614]; CGP 52608 [PMID 28238834]; N,N-diethyl-m-toluamide [PMID 27091632]; N-Nitrosopyrrolidine [PMID 32234424]; NADP [PMID 20522127]; aflatoxin B1 [PMID 20106945, 32234424]; benzo[a]pyrene [PMID 20106945, 27901495, 32234424]; bisphenol A [PMID 20144698, 21925253, 25181051, 25434310, 29777495, 30557795 and 2 more]; cadmium atom [PMID 35301059]; cyclosporin A [PMID 20106945]; dutasteride [PMID 17636412]; fipronil [PMID 27091632]; fonofos [PMID 22847954]; paracetamol [PMID 29067470]; parathion [PMID 22847954]; perfluorooctane-1-sulfonic acid [PMID 20619251]; perfluorooctanoic acid [PMID 20619251]; propanal [PMID 26079696]; sodium arsenite [PMID 28414027, 29301061]; terbufos [PMID 22847954].
HSD17B3 is in a complex with RORA.